Neurovascular dysfunction induced by MPs exposure
From the Gut to the Brain: Microplastic‐Associated Neurovascular Dysfunction and Implications for Stroke Risk. Hongxing Wang, et al. Adv Sci (Weinh). 2026 Feb;13(11). PMC12931244, F4

Neurovascular dysfunction induced by MPs exposure. MPs entering circulation can cross the BBB and directly damage BMECs, leading to mitochondrial injury, tight‐junction disruption (claudin‐5, ZO‐1, occludin), and increased BBB permeability. Excessive ROS generation activates the NF‐κB pathway, promoting inflammation (TNF‐α, IL‐6) and endothelial apoptosis. Within the brain, MPs and inflammatory cytokines trigger microglial M1 polarization and neuroinflammation, releasing IL‐1β, IL‐18, NO, and ROS, which further injure neurons and astrocytes. Endothelial dysfunction (eNOS), up‐regulated ICAM‐1/VCAM‐1, and impaired vascular autoregulation together result in cerebral microvascular constriction, perfusion imbalance, and stroke susceptibility. Created with BioRender

Automatic matches of the figure's words to Homo sapiens gene names (unchecked): NFKBIA, IL6, IL1A, IL1B, NOS3, ENO4, CEBPZ
